A biosynthetic gene cluster
Organism: Pseudomonas syringae pv. maculicola str. ES4326 (NCBI taxon 629265)
Biosynthetic class: ribosomal, RiPP
Locus: AEAK01000424.1, positions 11294-22513
Annotation: completeness unknown, quality questionable, entry retired (Duplicate of BGC0001486).

Genes, in cluster order
- PMA4326_22624 (EGH61603.1; 468 aa, + strand): pyridoxal-dependent decarboxylase. predicted role: biosynthetic, additional
- PMA4326_22629 (EGH61604.1; 403 aa, + strand): major facilitator family transporter
- PMA4326_22634 (EGH61605.1; 235 aa, + strand): Methyltransferase type 12
- PMA4326_22639 (EGH61606.1; 305 aa, + strand): hypothetical protein
- PMA4326_22644 (EGH61607.1; 380 aa, + strand): peptidase M50
- PMA4326_22649 (EGH61608.1; 50 aa, + strand): hypothetical protein
- PMA4326_22654 (EGH61609.1; 304 aa, + strand): hypothetical protein. predicted role: biosynthetic; domains DUF692
- PMA4326_22659 (EGH61610.1; 269 aa, + strand): hypothetical protein
- PMA4326_22664 (EGH61611.1; 815 aa, + strand): Lantibiotic dehydratase domain protein. predicted role: biosynthetic, additional; domains Lant_dehydr_N
- PMA4326_22669 (EGH61612.1; 421 aa, + strand): hypothetical protein. predicted role: transport

References: PMID 31320540

This cluster makes TglA-thiaGlu (MIBiG BGC0002027).

Compounds
- TglA-thiaGlu

See also: BGC0001486